AAR2 (SGD:S000000170)
GO-CAM causal activity model. Organism: Saccharomyces cerevisiae S288C.

Annotated activities:
- AAR2 acts in spliceosomal tri-snRNP complex assembly [mutant phenotype: PMID 11720285]
- AAR2 has no recorded molecular function [no data found: GO_REF:0000015]
Other statements:
- AAR2 (part of U5 snRNP) [direct assay: PMID 11720285]